xylogalacturonan biosynthesis

Organism: Arabidopsis thaliana
Source: AraCyc 15.0

Identifier: PWY-5980
Pathway class: Polysaccharide Biosynthesis; Primary Cell Wall
Linked pathways: a homogalacturonan -> homogalacturonan biosynthesis
Evidence: experimental
References: PMID 18460606

Summary:
Pectin is one of the major components of the primary cell wall of plants composed of four structurally distinct poly saccharides namely homogalacturonan (HG), rhamnogalcturonan I (RG-I), rhamnogalacturonan II (RG-II) and Xylogalacturonan (XGA). Although all the four components appear to be present in all cells but their relative abundance and structural details differ between cell types and species [PMID 17827695].

Golgi vesicles are the site of pectin biosynthesis and its structural complexity indicates that a large number of enzymes must be involved in the process. Glycosyltransferases (GT) and decorating enzymes such as methyltransferases, acetyltransferases and feruloyltransferases are involved in the biosynthetic process.

Evidence indicate a role for pectin in plant growth, development, morphogenesis, defense, cell adhesion, wall structure, signaling, cell expansion, wall porosity, binding of ions, growth factors and enzymes, pollen tube growth, seed hydration, leaf abscission, and fruit development [PMID 15377216][PMID 11554482]. Pectin is also used in the food and cosmetic industries. Pectin has been shown to have several positive effects on human health [PMID 17513886].

Xylogalacturonan

Xylogalacturonan (XGA) is a substituted homogalacturonan (HG). In XGA, the α-1,4-linked galacturonic acid backbone is substituted at O-3 with a β linked xylose. Occasionally the xylose is further substituted at O-4 with an additional β linked xylose. The HG backbone is partially methylesterified at the C-6 carboxyl, may be O-acetylated at O-2 or O-3. 

Although XGA has been reported to be abundant in reproductive tissues of many plants recently also been shown to be present in vegetative tissues of Arabidopsis [PMID 17336350].

Reaction steps:
1. a homogalacturonan + UDP-α-D-xylose => a xylogalacturonan + UDP + 4 H+ (EC 2.4.2.41; RXN-9589)
   enzyme: xylogalacturonan β-1,3-xylosyltransferase, encoded by AT2G35100.1, AT5G61840.1, AT4G16745.2, AT5G20260.2, AT1G21480.1, AT3G03650.1, AT5G37000.1, AT5G16890.1, AT5G03795.1, AT1G34270.1, AT4G32790.1, AT1G74680.1, AT5G25310.1, AT3G07620.1, AT1G67410.1, AT5G44930.1, AT1G27440.1, AT3G42180.1, AT3G45400.1, AT5G19670.1, AT5G11130.1, AT4G38040.1, AT5G22940.2, AT5G25820.1, AT5G11610.1, AT2G28110.1; evidence: computational
   enzyme: xylogalacturonan xylosyltransferase, encoded by XGD1 (AT5G33290.1); evidence: experimental, PMID 18460606

Genes (27): ARAD1, GUT1, AT4G16745, AT5G20260, AT1G21480, EDA5, AT5G37000, AT5G16890, AT5G03795, XGD1, AT1G34270, AT4G32790, AT1G74680, AT5G25310, AT3G07620, AT1G67410, ARAD2, GUT2, AT3G42180, AT3G45400, AT5G19670, AT5G11130, AT4G38040, F8H, AT5G25820, AT5G11610, FRA8
